# Lep-Lepr quaternary protein

Organism: Mus musculus
Source: CORUM
Purification: isothermal titration calorimetry; electron microscopy
Reference: PMID 23063524

Subunits (2):
- Lep (leptin): Leptin 
- Lepr (leptin receptor): Leptin receptor

Functions: leptin-mediated signaling pathway
